14alpha-Hydroxy-5beta-cholest-7-ene-3,6-dione
KEGG compound C16509

Properties
* Formula: C27H42O3
* Exact mass: 414.3134
* Mol weight: 414.62

Reactions
* 7-Dehydrocholesterol <=> 14alpha-Hydroxy-5beta-cholest-7-ene-3,6-dione (R08132)
* 14alpha-Hydroxy-5beta-cholest-7-ene-3,6-dione <=> 2,22-Dideoxy-3-dehydroecdysone (R08136, EC 1.14.-.-)
* 14alpha-Hydroxy-5beta-cholest-7-ene-3,6-dione <=> 2,22,25-Trideoxyecdysone (R08137)

Pathways
* Insect hormone biosynthesis (map00981)
* Metabolic pathways (map01100)

Cross-references
* PubChem: 47205805
* ChEBI: 80541
* NIKKAJI: J2.802.941A
